Relations of Homo sapiens ARG1 in HumanCyc, through Pathway Commons
The pairs below are inferred automatically from reactions and complexes. Any citations are for those, not for the pair itself.

ARG1 catalyses a step that follows the step catalysed by ADPRH [PMID 2241902, 2515788]; SLC3A2 [PMID 1008818, 2241902, 2515788, 14770310]; SLC7A5 [PMID 1008818, 2241902, 2515788, 14770309, 14770310]; SLC7A6 [PMID 1008818, 2241902, 2515788, 14770309, 14770310].
ARG1 catalyses a step that precedes the step catalysed by OAT [PMID 2241902, 2515788, 6819292]; SLC25A15 [PMID 1008818, 2241902, 2515788, 7649538, 10369256, 12807890 and 3 more]; SLC25A2 [PMID 1008818, 2241902, 2515788, 7649538, 10369256, 12807890 and 3 more].